MNXR181743: aldehyde dehydrogenase [NAD(P)+]

Reaction: (11Z)-eicosenoate (MNXM1107952) + NADPH (MNXM738702) = NADP(+) (MNXM5) + isopimara-7,15-dienal (MNXM734844) + H2O (WATER)
Not balanced or not checked.
Compounds:
- (11Z)-eicosenoate (MNXM1107952; chebi:32426), C20H37O2, charge -1, SMILES CCCCCCCC/C=C\CCCCCCCCCC(=O)[O-]
- NADPH (MNXM738702; chebi:57783), C21H26N7O17P3, charge -4, SMILES NC(=O)C1=CN([C@@H]2O[C@H](COP(=O)([O-])OP(=O)([O-])OC[C@H]3O[C@@H](N4C=NC5=C4N=CN=C5N)[C@H](OP(=O)([O-])[O-])[C@@H]3O)[C@@H](O)[C@H]2O)C=CC1
- NADP(+) (MNXM5; chebi:58349), C21H25N7O17P3, charge -3, SMILES NC(=O)C1=CC=C[N+]([C@@H]2O[C@H](COP(=O)([O-])OP(=O)([O-])OC[C@H]3O[C@@H](N4C=NC5=C4N=CN=C5N)[C@H](OP(=O)([O-])[O-])[C@@H]3O)[C@@H](O)[C@H]2O)=C1
- isopimara-7,15-dienal (MNXM734844; chebi:52485), C20H30O, charge 0, SMILES C=C[C@@]1(C)CC[C@H]2C(=CC[C@@H]3[C@]2(C)CCC[C@@]3(C)C=O)C1
- H2O (WATER; mnx:WATER), H2O, charge 0, SMILES [H]O[H]
EC numbers: 1.2.1.5 (aldehyde dehydrogenase [NAD(P)(+)])

The same reaction in each source database:
- ModelSEED rxn36426 (aldehyde dehydrogenase [NAD(P)+]; ALDEHYDE-DEHYDROGENASE-NADORNOP+-RXN.c.metaexp.CPD-12189_CPD-8728_NADP_NADPH; ALDH; aldehyde:NAD(P)+ oxidoreductase): H2O + NADP + 6 H+ + Isopimaradienal = NADPH + Icosenoic acid
